Reaction: an omega-oxo fatty acid + H2O2 = an omega-hydroxy fatty acid + O2
Not balanced or not checked.

The same reaction in each source database:
- MetaCyc: an omega-hydroxy fatty acid + dioxygen => an omega-oxo fatty acid + hydrogen peroxide
- ModelSEED: O2 + OMEGA-HYDROXY-FATTY-ACID = H2O2 + OMEGA-ALDEHYDE-FATTY-ACID

Names: RXN-4465.c; RXN-4465.v; RXN-4465.x
EC numbers: 1.1.3
Source identifiers: MetaCyc RXN-4465, ModelSEED rxn23938, ModelSEED rxn23942, ModelSEED rxn23946
MetaNetX MNXR121728
